Relations of Homo sapiens ZNF717 in Comparative Toxicogenomics Database, through Pathway Commons
Pathway Commons computed the links between genes from records about chemicals. Many just mean that two genes share a chemical or a treatment in the cited papers.

ZNF717 has its expression controlled by NOG [PMID 27188386].
ZNF717 is affected by Aflatoxin B2 alpha [PMID 30157460]; N(alpha)-methyl-L-tryptophan [PMID 31054353]; acrolein [PMID 32699268]; aflatoxin B1 [PMID 27153756]; aldehyde [PMID 25014914]; alpha-pinene [PMID 32699268]; butanal [PMID 26079696]; dorsomorphin [PMID 27188386]; gold molecular entity [PMID 34973136]; mercury dibromide [PMID 26272509, 27188386]; methylmercury chloride [PMID 28001369]; ozone [PMID 32699268]; pentanal [PMID 26079696]; perfluorooctanoic acid [PMID 36326898]; phenylmercury acetate [PMID 26272509, 27188386]; propanal [PMID 26079696]; sodium arsenite [PMID 29301061]; sunitinib [PMID 31533062]; valproic acid [PMID 29154799]; volatile organic compound [PMID 32699268].